MAPK/ERK Pathway and the Role of DUSP1 in JCPyV Infection of Primary Astrocytes
The MAPK/ERK Pathway and the Role of DUSP1 in JCPyV Infection of Primary Astrocytes. Michael P. Wilczek, et al. Viruses. 2021 Sep;13(9):1834. PMC8473072, F7

The MAPK/ERK pathway is required for JCPyV infection in primary and immortalized astrocytes but may activate additional pathways in primary astrocytes, specifically pathways involved in the immune response and facilitated by the transcription factor, JUNB, and other members to form the AP-1 complex. This may result in the inhibition and the delay of JCPyV infection observed in NHAs compared to immortalized astrocytes [].

Text mining of the figure suggests these Homo sapiens genes: DUSP1, JUNB, JUN, FOS
